Pathway figure: Recent advances in the detection and treatment of hydatid cysts by nanomaterial-based carriers
Paper: Recent advances in the detection and treatment of hydatid cysts by nanomaterial-based carriers. Nozhat Zebardast, et al. Iran J Basic Med Sci. 2026;29(5). PMC13254785, F2

Caption: Cystic echinococcosis infection pathway
